RHEA:17645: N(6)-(5-O-phospho-D-ribulosyl)-L-lysyl-[protein] + H2O = N(6)-D-ribulosyl-L-lysyl-[protein] + phosphate

Left side:
- N(6)-(5-O-phospho-D-ribulosyl)-L-lysyl-[protein]: GENERIC:15792; reactive part N(6)-(5-O-phospho-D-ribulosyl)-L-lysine residue (CHEBI:144589)
- H2O [water]: CHEBI:15377; formula H2O, charge 0; SMILES O
Right side:
- N(6)-D-ribulosyl-L-lysyl-[protein]: GENERIC:12103; reactive part N(6)-D-ribulosyl-L-lysine residue (CHEBI:90418)
- phosphate [hydrogenphosphate]: CHEBI:43474; formula HO4P, charge -2; SMILES O=P([O-])([O-])O
Reaction SMILES (left to right): *N[C@@H](CCCC[NH2+]CC(=O)[C@H](O)[C@H](O)COP(=O)([O-])[O-])C(*)=O.[H]O[H]>>*N[C@@H](CCCC[NH2+]CC(=O)[C@H](O)[C@H](O)CO)C(*)=O.O=P([O-])([O-])O
Status: approved, chemically balanced.

Literature: PMID:17472574
